MNXR96595: Choline phosphotransferase (C16:0, C18:1)

Reaction: CDP-choline + Diacylglycerol (homo sapiens, C16:0, C18:1) cytosol = CMP + Phosphatidylcholine (homo sapiens, C16:0, C18:1) cytosol
Not balanced or not checked.
Compounds:
- CDP-choline (MNXM1103046; chebi:58779), C14H25N4O11P2, charge -1, SMILES C[N+](C)(C)CCOP(=O)([O-])OP(=O)([O-])OC[C@H]1O[C@@H](N2C=CC(N)=NC2=O)[C@H](O)[C@@H]1O
- Diacylglycerol (homo sapiens, C16:0, C18:1) cytosol (MNXM145898; biggM:dag_hs_16_0_18_1)
- CMP (MNXM1103302; chebi:60377), C9H12N3O8P, charge -2, SMILES NC1=NC(=O)N([C@@H]2O[C@H](COP(=O)([O-])[O-])[C@@H](O)[C@H]2O)C=C1
- Phosphatidylcholine (homo sapiens, C16:0, C18:1) cytosol (MNXM147275; biggM:pchol_hs_16_0_18_1)

The same reaction in each source database:
- BiGG CEPTC_16_0_18_1 (Choline phosphotransferase (C16:0, C18:1)): CMP C9H12N3O8P + H+ + Phosphatidylcholine (homo sapiens, C16:0, C18:1) cytosol = CDPcholine C14H25N4O11P2 + Diacylglycerol (homo sapiens, C16:0, C18:1) cytosol
